Organism: Arabidopsis thaliana
EC: 5.3.1.24

Reactions catalysed
 N-(5-phosphoribosyl)-anthranilate => 1-(2-carboxyphenylamino)-1-deoxy-D-ribulose 5-phosphate

Enzyme or complex: N-(5'-phosphoribosyl)anthranilate isomerase (N-(5'-phosphoribosyl)anthranilate isomerase 2, chloroplastic, PAI2, UniProt Q42527)